L-lysine biosynthesis via AAA pathway in Sulfurisphaera tokodaii (strain DSM 16993 / JCM 10545 / NBRC 100140 / 7) (Sulfolobus tokodaii)

Class: Amino-acid biosynthesis

Member: Alpha-aminoadipate/glutamate carrier protein LysW, gene lysW (STK_01925), UniProt Q976J8
  Function: Carrier protein that bears the covalently bound substrates for arginine and lysine biosynthesis; bound L-glutamate is sequentially converted to L-ornithine, while bound alpha-aminoadipate (AAA) is sequentially converted to L-lysine.
Regulator: HTH-type transcriptional regulator LysM, gene lysM (STK_01930), UniProt Q976J7
  Location: Cytoplasm
  Function: In the absence or at low concentrations of lysine, activates the biosynthesis of this amino acid via the alpha-aminoadipate (AAA) pathway.

Sub-pathway: L-alpha-aminoadipate from 2-oxoglutarate
Step 1 of 5: Homocitrate synthase, gene STK_13010, UniProt Q971S5, EC 2.3.3.14
  acetyl-CoA + 2-oxoglutarate + H2O => (2R)-homocitrate + CoA + H(+) [RHEA:12929] PMID:31330039
  Cofactors: Mg(2+), Mn(2+)
  Regulation: Inhibited by lysine.
  Function: Catalyzes the aldol-type condensation of 2-oxoglutarate with acetyl-CoA to yield homocitrate. Carries out the first step of the alpha-aminoadipate (AAA) lysine biosynthesis pathway.
  Evidence for the pathway: curator inference (PMID:31330039)

Sub-pathway: L-lysine from L-alpha-aminoadipate (Thermus route)
Step 1 of 5: Alpha-aminoadipate--LysW ligase LysX, gene lysX (STK_01920), UniProt Q976J9, EC 6.3.2.43
  [amino-group carrier protein]-C-terminal-L-glutamate + L-2-aminoadipate + ATP = [amino-group carrier protein]-C-terminal-N-(1,4-dicarboxybutan-1-yl)-L-glutamine + ADP + phosphate + H(+) [RHEA:41940]
  Cofactors: Mg(2+)
Step 2 of 5: [LysW]-aminoadipate/[LysW]-glutamate kinase, gene lysZ (STK_01940), UniProt Q976J6, EC 2.7.2.17, 2.7.2.19
  [amino-group carrier protein]-C-terminal-N-(1,4-dicarboxybutan-1-yl)-L-glutamine + ATP = [amino-group carrier protein]-C-terminal-N-(1-carboxy-5-phosphooxy-5-oxopentan-1-yl)-L-glutamine + ADP [RHEA:41944]
  [amino-group carrier protein]-C-terminal-gamma-(L-glutamyl)-L-glutamate + ATP = [amino-group carrier protein]-C-terminal-gamma-(5-phospho-L-glutamyl)-L-glutamate + ADP [RHEA:52632]
  Location: Cytoplasm
  Evidence for the pathway: by sequence model
Step 3 of 5: [LysW]-L-2-aminoadipate/[LysW]-L-glutamate phosphate reductase, gene lysY (STK_01950), UniProt Q976J5, EC 1.2.1.103, 1.2.1.106
  [amino-group carrier protein]-C-terminal-N-(1-carboxy-5-oxopentan-1-yl)-L-glutamine + phosphate + NADP(+) = [amino-group carrier protein]-C-terminal-N-(1-carboxy-5-phosphooxy-5-oxopentan-1-yl)-L-glutamine + NADPH + H(+) [RHEA:41948]
  [amino-group carrier protein]-C-terminal-gamma-(L-glutamyl-5-semialdehyde)-L-glutamate + phosphate + NADP(+) = [amino-group carrier protein]-C-terminal-gamma-(5-phospho-L-glutamyl)-L-glutamate + NADPH + H(+) [RHEA:52668]
  Location: Cytoplasm
  Function: Involved in both the arginine and lysine biosynthetic pathways.
  Evidence for the pathway: by sequence model
Step 4 of 5: [LysW]-aminoadipate semialdehyde/glutamate semialdehyde transaminase, gene lysJ (STK_01910), UniProt Q976K0, EC 2.6.1.118, 2.6.1.124
  [amino-group carrier protein]-C-terminal-gamma-(L-lysyl)-L-glutamate + 2-oxoglutarate = [amino-group carrier protein]-C-terminal-N-(1-carboxy-5-oxopentan-1-yl)-L-glutamine + L-glutamate [RHEA:41952]
  [amino-group carrier protein]-C-terminal-gamma-(L-ornithyl)-L-glutamate + 2-oxoglutarate = [amino-group carrier protein]-C-terminal-gamma-(L-glutamyl-5-semialdehyde)-L-glutamate + L-glutamate [RHEA:52672]
  Cofactors: pyridoxal 5'-phosphate
  Location: Cytoplasm
  Evidence for the pathway: by sequence model
Step 5 of 5: [LysW]-lysine/[LysW]-ornithine hydrolase, gene lysK (STK_01900), UniProt Q976K1, EC 3.5.1.130, 3.5.1.132
  [amino-group carrier protein]-C-terminal-gamma-(L-lysyl)-L-glutamate + H2O = [amino-group carrier protein]-C-terminal-L-glutamate + L-lysine [RHEA:48684]
  [amino-group carrier protein]-C-terminal-gamma-(L-ornithyl)-L-glutamate + H2O = [amino-group carrier protein]-C-terminal-L-glutamate + L-ornithine [RHEA:52676]
  Cofactors: Zn(2+), Co(2+)
  Location: Cytoplasm
  Function: Catalyzes the release of L-lysine from [LysW]-gamma-L-lysine and the release of L-ornithine from [LysW]-L-ornithine.
  Evidence for the pathway: by sequence model
